MetaCyc pathway: gibberellin biosynthesis IV (Gibberella fujikuroi)

27 reactions in ModelSEED biochemistry, ordered through shared intermediates.

1. rxn04165 | ent-kaur-16-ene,NADPH:oxygen oxidoreductase (hydroxylating) | NADPH + O2 + H+ + ent-Kaurene => H2O + NADP + Kaurenol | EC 1.14.13.78
2. rxn04166 | ent-Kaur-16-ene,NADPH:oxygen oxidoreductase (hydroxylating) | NADPH + O2 + H+ + Kaurenol => 2 H2O + NADP + Kaurenal | EC 1.14.13.78
3. rxn04167 | ent-Kaur-16-ene,NADPH:oxygen oxidoreductase (hydroxylating) | NADPH + O2 + Kaurenal => H2O + NADP + Kaurenic acid | EC 1.14.13.78
4. rxn04168 | ent-Kaur-16-en-19-oate,NADPH:oxygen oxidoreductase (hydroxylating) | NADPH + O2 + H+ + Kaurenic acid => H2O + NADP + (-)-Kaur-16-en-7beta-ol-19-oic acid | EC 1.14.13.79
5. rxn04169 | ent-Kaur-16-en-19-oate,NADPH:oxygen oxidoreductase (hydroxylating) | NADPH + O2 + H+ + (-)-Kaur-16-en-7beta-ol-19-oic acid => 2 H2O + NADP + Gibberellin A12 aldehyde | EC 1.14.13.79
6. rxn04171 | ent-Kaur-16-en-19-oate,NADPH:oxygen oxidoreductase (hydroxylating) | NADPH + O2 + Gibberellin A12 aldehyde => H2O + NADP + Gibberellin A12 | EC 1.14.13.79
7. rxn24334 | RXN-7624.c | NADPH + O2 + Gibberellin A12 => NADP + CO2 + 4 H+ + Gibberellin A9 | EC 1.14.-.-
8. rxn24335 | RXN-7625.c | O2 + Gibberellin A9 + Donor-H2 <=> 2 H2O + Acceptor + GA120 | EC 1.3.3.-
9. rxn44835 | ent-kaur-16-ene,NADPH:oxygen oxidoreductase (hydroxylating) | O2 + ent-Kaurene + Reduced flavin <=> H2O + H+ + Kaurenol + Flavin
10. rxn45578 | ent-kaur-16-ene,NADPH:oxygen oxidoreductase (hydroxylating) | O2 + Kaurenol + Reduced flavin <=> 2 H2O + H+ + Kaurenal + Flavin
11. rxn41106 | ent-kaur-16-ene,NADPH:oxygen oxidoreductase (hydroxylating) | O2 + Kaurenal + Reduced flavin <=> H2O + 2 H+ + Kaurenic acid + Flavin
12. rxn45411 | ent-kaurenoate monooxygenase | O2 + Kaurenic acid + Reduced flavin <=> H2O + H+ + (-)-Kaur-16-en-7beta-ol-19-oic acid + Flavin
13. rxn46597 | ent-7alpha-hydroxykaur-16-en-19-oate monooxygenase | O2 + (-)-Kaur-16-en-7beta-ol-19-oic acid + Reduced flavin <=> 2 H2O + H+ + Gibberellin A12 aldehyde + Flavin
14. rxn24172 | RXN-6545.c | NADPH + O2 + H+ + Gibberellin A12 aldehyde => H2O + NADP + Gibberellin A14 aldehyde | EC 1.14.11.-
15. rxn24175 | RXN-6549.c | NADPH + O2 + Gibberellin A14 aldehyde => H2O + NADP + Gibberellin A14 | EC 1.14.11.-
16. rxn24332 | RXN-7619.c | NADPH + O2 + Gibberellin A14 => NADP + CO2 + 4 H+ + Gibberellin A4 | EC 1.14.-.-
17. rxn24331 | RXN-7617.c | O2 + Gibberellin A4 + Donor-H2 <=> 2 H2O + Gibberellin A7 + Acceptor | EC 1.3.3.-
18. rxn24333 | RXN-7621.c | NADPH + O2 + H+ + Gibberellin A7 => H2O + NADP + Gibberellin | EC 1.14.11.-
19. rxn24343 | RXN-7634.c | O2 + Gibberellin A9 + Donor-H2 <=> H2O + Acceptor + GA40 | EC 1.14.11.-
20. rxn26512 | RXN1F-166.c | NADPH + O2 + H+ + Gibberellin A4 => H2O + NADP + Gibberellin 1 | EC 1.14.11.-
21. rxn41755 | unnamed reaction | O2 + Gibberellin A14 aldehyde + Reduced flavin <=> H2O + 2 H+ + Gibberellin A14 + Flavin
22. rxn47071 | unnamed reaction | 4 O2 + Gibberellin A14 + 4 Reduced flavin <=> 6 H2O + CO2 + 3 H+ + Gibberellin A4 + 4 Flavin
23. rxn42698 | unnamed reaction | O2 + Gibberellin A4 + Reduced flavin <=> H2O + H+ + Gibberellin 1 + Flavin
24. rxn42306 | unnamed reaction | 4 O2 + Gibberellin A12 + 4 Reduced flavin <=> 6 H2O + CO2 + 3 H+ + Gibberellin A9 + 4 Flavin
25. rxn42987 | unnamed reaction | O2 + Gibberellin A12 aldehyde + Reduced flavin <=> H2O + H+ + Gibberellin A14 aldehyde + Flavin
26. rxn45435 | unnamed reaction | O2 + Gibberellin A7 + Reduced flavin <=> H2O + H+ + Gibberellin + Flavin
27. rxn48426 | GA12-aldehyde monooxygenase | O2 + Gibberellin A12 aldehyde + Reduced flavin <=> H2O + 2 H+ + Gibberellin A12 + Flavin

Classes: Gibberellin and Gibberellin Precursor Biosynthesis; Diterpenoid Biosynthesis; Plant Hormone Biosynthesis; Hormone Biosynthesis; Terpenoid Biosynthesis; Secondary Metabolite Biosynthesis

Contained in: Gibberellin biosynthesis

Contains: GA12 biosynthesis